A lipid-related gene of Danio rerio (LIPID MAPS Proteome Database).

EC Number: 2.3.1.15
Catalytic Activity: Acyl-CoA + 1-acyl-sn-glycerol 3-phosphate = CoA + 1,2-diacyl-sn-glycerol 3-phosphate.
Catalytic Activity: Acyl-CoA + sn-glycerol 3-phosphate = CoA + 1- acyl-sn-glycerol 3-phosphate.
Function: May transfer the acyl-group from acyl-coA to the sn-1 position of glycerol-3-phosphate, an essential step in glycerolipid biosynthesis. Also transfers the acyl-group from acyl-coA to the sn-2 position of 1-acyl-sn-glycerol-3-phosphate (lysophosphatidic acid, or LPA), forming 1,2-diacyl-sn-glycerol-3- phosphate (phosphatidic acid, or PA) (By similarity). {ECO:0000250}.
Pathway: Glycerolipid metabolism; triacylglycerol biosynthesis.
Pathway: Phospholipid metabolism; CDP-diacylglycerol biosynthesis; CDP-diacylglycerol from sn-glycerol 3-phosphate: step 1/3.
Similarity: Belongs to the 1-acyl-sn-glycerol-3-phosphate acyltransferase family. {ECO:0000305}.
Subcellular Location: Endoplasmic reticulum membrane {ECO:0000250}; Multi-pass membrane protein {ECO:0000250}.
KEGG pathways: Glycerolipid metabolism; Glycerophospholipid metabolism; Metabolic pathways
GO function: 1-acylglycerol-3-phosphate O-acyltransferase activity (IEA); glycerol-3-phosphate O-acyltransferase activity (ISS)
GO process: CDP-diacylglycerol biosynthetic process (IEA); triglyceride biosynthetic process (ISS)
GO component: endoplasmic reticulum membrane (ISS); integral component of membrane (IEA)
Domains: Phospholipid/glycerol acyltransferase

The entry described above is agpat9l, 1-acylglycerol-3-phosphate O-acyltransferase 9, like (Danio rerio).